GMP biosynthesis in Yersinia pseudotuberculosis serotype O:1b (strain IP 31758)

Class: Purine metabolism

Sub-pathway: GMP from XMP (L-Gln route)
Step 1 of 1: GMP synthase [glutamine-hydrolyzing], gene guaA (YpsIP31758_1196), UniProt A7FFZ9, EC 6.3.5.2
  XMP + L-glutamine + ATP + H2O = GMP + L-glutamate + AMP + diphosphate + 2 H(+) [RHEA:11680]
  Function: Catalyzes the synthesis of GMP from XMP.
  Evidence for the pathway: by sequence model
